Pathway figure: Balance between life span and growth is maintained by the activities of the TOR and insulin/IGF-1 signaling pathways
Paper: TOR Pathway: Linking Nutrient Sensing to Life Span. Pankaj Kapahi, et al. Sci Aging Knowledge Environ. ;2004(36):PE34-PE34. PMC2754831, F1

Caption: Balance between life span and growth is maintained by the activities of the TOR and insulin/IGF-1 signaling pathways. Arrows represent molecular interactions based on studies in various model organisms. Growth is slowed by increased activity of proteins shown in yellow and by decreased activity of proteins shown in blue. PIP2, phosphatidylinositol 4,5-bisphosphate; PIP3, phosphatidylinositol-3,4,5-trisphosphate; PKB, protein kinase B; PKD1, phosphoinositide-dependent kinase 1.
